Possible Homo sapiens genes, matched automatically to the figure's text: CD34, CXCR4, CD44, ICAM1, MSC, ICAM3, RHOA

Caption: RhoA/ROCK I pathway and remodeling of microtubule network underlie the polarization and migration of HSPCs. (A) A migrating HSPC growing on MSC displays a polarized morphology with the formation of a uropod (U) at the rear pole and a leading edge (LE) at the front. Both types of plasma membrane protrusions contain a specific ganglioside-based membrane microdomain—the uropod being enriched in GM1 (red) whereas the leading edge in GM3 (green). In addition to prominin-1, a plethora of cell adhesion molecules (inset) including PSGL-1 are concentrated in the uropod whereas the chemokine receptor CXCR4 is found at the leading edge consistent with its sensory role towards an SDF-1α gradient. ERM proteins seem to be actively involved in the subcellular localization of some uropod-associated membrane proteins. Other molecules such as CD34 and CD45 are evenly distributed. The microtubule-organizing centre is found between the nucleus and the uropod. (B) The activity (↓) of RhoA and its downstream effector ROCK I contributes to the formation of the uropod, and hence polarization and migration of HSPCs. The downstream target(s) remain to be identified (?), but it might engage a protein involved in microtubule destabilization (dashed green line). (C) Inhibition (⊥) of ROCKs using Y-27632 or the specific knockdown of ROCK I or its upstream regulator RhoA by means of RNAi results in an elongated morphology where the uropod is lost. Both membrane (prominin-1, PSGL-1) and cytoplasmic (ezrin) proteins are redistributed. These cells display an impairment of migration caused by microtubule stability (solid green line). (D) In RhoA/ROCKI-deficient HSPCs, the addition (+) of nocodazole restores their proper polarization and migration highlighting the implication of unidentified microtubule-destabilizing proteins. Green and red arrows indicate the direction of migration.
Paper: The hematopoietic stem cell polarization and migration. Ana-Violeta Fonseca, et al. Commun Integr Biol. 2011 Mar-Apr;4(2):201-204. PMC3104579, F1
Pathway figure: RhoA/ROCK I pathway and remodeling of microtubule network underlie the polarization and migration of HSPCs
